# CylM protein
KEGG ortholog K20385
Symbol: cylM

Pathways
* Quorum sensing (map02024)
